mcrs1 (ZFIN:ZDB-GENE-040426-2434)
Organism: Danio rerio
Type: Gene Ontology causal activity model

Annotated activities:
- mcrs1 acts causally upstream of or within retina layer formation [mutant phenotype: PMID 27263857]
- mcrs1 acts causally upstream of or within cilium assembly [mutant phenotype: PMID 27263857]